Equation: L-seryl-tRNA(Sec) + selenophosphate + H(+) = L-selenocysteinyl-tRNA(Sec) + phosphate
Left side:
- L-seryl-tRNA(Sec): GENERIC:9742; reactive part 3'-(L-seryl)adenylyl group (CHEBI:78533)
- selenophosphate: CHEBI:16144; formula O3PSe, charge -3; SMILES [O-]P([O-])([O-])=[Se]
- H(+) [hydron]: CHEBI:15378; formula H, charge 1; SMILES [H+]
Right side:
- L-selenocysteinyl-tRNA(Sec): GENERIC:9743; reactive part 3'-(L-selenocysteinyl)adenylyl group (CHEBI:78573)
- phosphate [hydrogenphosphate]: CHEBI:43474; formula HO4P, charge -2; SMILES O=P([O-])([O-])O
Reaction SMILES (left to right): *P(=O)([O-])OC[C@H]1O[C@@H](N2C=NC3=C2N=CN=C3N)[C@H](O)[C@@H]1OC(=O)[C@@H](N)CO.[O-]P([O-])([O-])=[Se].[H+]>>*P(=O)([O-])OC[C@H]1O[C@@H](N2C=NC3=C2N=CN=C3N)[C@H](O)[C@@H]1OC(=O)[C@@H](N)C[SeH].O=P([O-])([O-])O
Status: approved, chemically balanced.

Enzymes curated in Swiss-Prot (127 proteins, 127 organisms):
- Escherichia coli (strain K12): selA (P0A821; experimental; PMID:2007585)
- Actinobacillus pleuropneumoniae serotype 5b (strain L20): selA (A3N2L0; by sequence model)
- Actinobacillus pleuropneumoniae serotype 7 (strain AP76): selA (B3GYP5; by sequence model)
- Aliarcobacter butzleri (strain RM4018) (Arcobacter butzleri): selA (A8EV04; by sequence model)
- Alkaliphilus metalliredigens (strain QYMF): selA (A6TQL2; by sequence model)
- Alkaliphilus oremlandii (strain OhILAs) (Clostridium oremlandii (strain OhILAs)): selA (A8MHJ4; by sequence model)
- Aquifex aeolicus (strain VF5): selA (O67140; by sequence model)
- Caldanaerobacter subterraneus subsp. tengcongensis (strain DSM 15242 / JCM 11007 / NBRC 100824 / MB4) (Thermoanaerobacter tengcongensis): selA (Q8R8W4; by sequence model)
- Campylobacter concisus (strain 13826): selA (A7ZBQ0; by sequence model)
- Campylobacter fetus subsp. fetus (strain 82-40): selA (A0RR46; by sequence model)
- Campylobacter jejuni (strain RM1221): selA (Q5HT33; by sequence model)
- Campylobacter jejuni subsp. doylei (strain ATCC BAA-1458 / RM4099 / 269.97): selA (A7H1W2; by sequence model)
- Campylobacter jejuni subsp. jejuni serotype O:2 (strain ATCC 700819 / NCTC 11168): selA (Q9PMS2; by sequence model)
- Campylobacter jejuni subsp. jejuni serotype O:23/36 (strain 81-176): selA (A1W0Z5; by sequence model)
- Campylobacter jejuni subsp. jejuni serotype O:6 (strain 81116 / NCTC 11828): selA (A8FN57; by sequence model)
- Campylobacter lari (strain RM2100 / D67 / ATCC BAA-1060): selA (B9KDG5; by sequence model)
- Carboxydothermus hydrogenoformans (strain ATCC BAA-161 / DSM 6008 / Z-2901): selA (Q3AB61; by sequence model)
- Clostridium botulinum (strain 657 / Type Ba4): selA (C3L3I3; by sequence model)
- Clostridium botulinum (strain ATCC 19397 / Type A): selA (A7FXT6; by sequence model)
- Clostridium botulinum (strain Hall / ATCC 3502 / NCTC 13319 / Type A): selA (A5I656; by sequence model)
- Clostridium botulinum (strain Kyoto / Type A2): selA (C1FVV5; by sequence model)
- Clostridium botulinum (strain Langeland / NCTC 10281 / Type F): selA (A7GHJ2; by sequence model)
- Clostridium botulinum (strain Loch Maree / Type A3): selA (B1KZQ3; by sequence model)
- Clostridium botulinum (strain Okra / Type B1): selA (B1ILX5; by sequence model)
- Clostridium perfringens (strain 13 / Type A): selA (Q8XIK2; by sequence model)
- Clostridium perfringens (strain ATCC 13124 / DSM 756 / JCM 1290 / NCIMB 6125 / NCTC 8237 / Type A): selA (Q0TNJ4; by sequence model)
- Clostridium perfringens (strain SM101 / Type A): selA (Q0SR63; by sequence model)
- Desulfomicrobium baculatum (Desulfovibrio baculatus): selA (P56372)
- Desulforudis audaxviator (strain MP104C): selA (B1I3P6; by sequence model)
- Desulfotalea psychrophila (strain LSv54 / DSM 12343): selA (Q6AMK5; by sequence model)
- Desulfovibrio desulfuricans (strain ATCC 27774 / DSM 6949 / MB): selA (B8J1N0; by sequence model)
- Edwardsiella ictaluri (strain 93-146): selA (C5BC01; by sequence model)
- Escherichia coli (strain 55989 / EAEC): selA (B7L708; by sequence model)
- Escherichia coli (strain ATCC 8739 / DSM 1576 / NBRC 3972 / NCIMB 8545 / WDCM 00012 / Crooks): selA (B1IZK2; by sequence model)
- Escherichia coli (strain K12 / MC4100 / BW2952): selA (C4ZXI2; by sequence model)
- Escherichia coli (strain SE11): selA (B6I3G5; by sequence model)
- Escherichia coli (strain SMS-3-5 / SECEC): selA (B1LK21; by sequence model)
- Escherichia coli (strain UTI89 / UPEC): selA (Q1R503; by sequence model)
- Escherichia coli O127:H6 (strain E2348/69 / EPEC): selA (B7ULF0; by sequence model)
- Escherichia coli O139:H28 (strain E24377A / ETEC): selA (A7ZTD9; by sequence model)
- Escherichia coli O157:H7: selA (P0A822; by sequence model)
- Escherichia coli O157:H7 (strain EC4115 / EHEC): selA (B5YW91; by sequence model)
- Escherichia coli O17:K52:H18 (strain UMN026 / ExPEC): selA (B7NEP6; by sequence model)
- Escherichia coli O1:K1 / APEC: selA (A1AHD0; by sequence model)
- Escherichia coli O45:K1 (strain S88 / ExPEC): selA (B7MFF5; by sequence model)
- Escherichia coli O6:H1 (strain CFT073 / ATCC 700928 / UPEC): selA (Q8FCC1; by sequence model)
- Escherichia coli O6:K15:H31 (strain 536 / UPEC): selA (Q0TBL4; by sequence model)
- Escherichia coli O7:K1 (strain IAI39 / ExPEC): selA (B7NP97; by sequence model)
- Escherichia coli O8 (strain IAI1): selA (B7M3L6; by sequence model)
- Escherichia coli O81 (strain ED1a): selA (B7N237; by sequence model)
- Escherichia coli O9:H4 (strain HS): selA (A8A651; by sequence model)
- Escherichia fergusonii (strain ATCC 35469 / DSM 13698 / CCUG 18766 / IAM 14443 / JCM 21226 / LMG 7866 / NBRC 102419 / NCTC 12128 / CDC 0568-73): selA (B7LTJ8; by sequence model)
- Geobacter metallireducens (strain ATCC 53774 / DSM 7210 / GS-15): selA (Q39ZL4; by sequence model)
- Geobacter sulfurreducens (strain ATCC 51573 / DSM 12127 / PCA): selA (P61736; by sequence model)
- Geotalea daltonii (strain DSM 22248 / JCM 15807 / FRC-32) (Geobacter daltonii): selA (B9LZW4; by sequence model)
- Geotalea uraniireducens (strain Rf4) (Geobacter uraniireducens): selA (A5G937; by sequence model)
- Glaesserella parasuis serovar 5 (strain SH0165) (Haemophilus parasuis): selA (B8F738; by sequence model)
- Haemophilus ducreyi (strain 35000HP / ATCC 700724): selA (Q7VKC2; by sequence model)
- Haemophilus influenzae (strain 86-028NP): selA (Q4QML1; by sequence model)
- Haemophilus influenzae (strain ATCC 51907 / DSM 11121 / KW20 / Rd): selA (P43910; by sequence model)
- Haemophilus influenzae (strain PittEE): selA (A5UE18; by sequence model)
- Helicobacter hepaticus (strain ATCC 51449 / 3B1): selA (Q7VI68; by sequence model)
- Helicobacter pylori (strain ATCC 700392 / 26695) (Campylobacter pylori): selA (O26043; by sequence model)
- Helicobacter pylori (strain J99 / ATCC 700824) (Campylobacter pylori J99): selA (Q9ZJA7; by sequence model)
- Helicobacter pylori (strain P12): selA (B6JP11; by sequence model)
- Hyphomonas neptunium (strain ATCC 15444): selA (Q0BZB0; by sequence model)
- Klebsiella pneumoniae subsp. pneumoniae (strain ATCC 700721 / MGH 78578): selA (A6TFJ1; by sequence model)
- Klebsiella variicola (strain 342) (Klebsiella pneumoniae): selA (B5XMW1; by sequence model)
- Mannheimia succiniciproducens (strain KCTC 0769BP / MBEL55E): selA (Q65Q15; by sequence model)
- Maridesulfovibrio salexigens (strain ATCC 14822 / DSM 2638 / NCIMB 8403 / VKM B-1763) (Desulfovibrio salexigens): selA (C6BW42; by sequence model)
- Methylocella silvestris (strain DSM 15510 / CIP 108128 / LMG 27833 / NCIMB 13906 / BL2): selA (B8ES25; by sequence model)
- Moorella thermoacetica (strain ATCC 39073 / JCM 9320): selA (Q2RFK3; by sequence model)
- Nautilia profundicola (strain ATCC BAA-1463 / DSM 18972 / AmH): selA (B9L5S9; by sequence model)
- Neomoorella thermoacetica (Clostridium thermoaceticum): selA (O33277; by sequence model)
- Nitratidesulfovibrio vulgaris (strain ATCC 29579 / DSM 644 / CCUG 34227 / NCIMB 8303 / VKM B-1760 / Hildenborough) (Desulfovibrio vulgaris): selA (P61735; by sequence model)
- Paracoccus denitrificans (strain Pd 1222): selA (A1AYS1; by sequence model)
- Pasteurella multocida (strain Pm70): selA (Q9CK66; by sequence model)
- Peptoclostridium acidaminophilum (Eubacterium acidaminophilum): selA (Q9S3K3; by sequence model)
- Photorhabdus laumondii subsp. laumondii (strain DSM 15139 / CIP 105565 / TT01) (Photorhabdus luminescens subsp. laumondii): selA (Q7MY02; by sequence model)
- Proteus mirabilis (strain HI4320): selA (B4F0S0; by sequence model)
- Pseudomonas aeruginosa (strain ATCC 15692 / DSM 22644 / CIP 104116 / JCM 14847 / LMG 12228 / 1C / PRS 101 / PAO1): selA (Q9HV01; by sequence model)
- Pseudomonas aeruginosa (strain LESB58): selA (B7V1L9; by sequence model)
- Pseudomonas aeruginosa (strain UCBPP-PA14): selA (Q02FL3; by sequence model)
- Pseudomonas entomophila (strain DSM 28517 / CCUG 61470 / CECT 7985 / L48): selA (Q1IFP3; by sequence model)
- Pseudomonas paraeruginosa (strain DSM 24068 / PA7) (Pseudomonas aeruginosa (strain PA7)): selA (A6VCR3; by sequence model)
- Pseudomonas putida (strain ATCC 47054 / DSM 6125 / CFBP 8728 / NCIMB 11950 / KT2440): selA (Q88QJ8; by sequence model)
- Pseudomonas putida (strain ATCC 700007 / DSM 6899 / JCM 31910 / BCRC 17059 / LMG 24140 / F1): selA (A5VXT7; by sequence model)
- Pseudomonas putida (strain GB-1): selA (B0KKB9; by sequence model)
- Pseudomonas putida (strain W619): selA (B1J347; by sequence model)
- Rhizobium meliloti (strain 1021) (Ensifer meliloti) (Sinorhizobium meliloti): selA (P58226; by sequence model)
- Salmonella agona (strain SL483): selA (B5EX94; by sequence model)
- Salmonella arizonae (strain ATCC BAA-731 / CDC346-86 / RSK2980): selA (A9MLE0; by sequence model)
- Salmonella choleraesuis (strain SC-B67): selA (Q57IE9; by sequence model)
- Salmonella dublin (strain CT_02021853): selA (B5FLG0; by sequence model)
- Salmonella enteritidis PT4 (strain P125109): selA (B5R5B6; by sequence model)
- Salmonella gallinarum (strain 287/91 / NCTC 13346): selA (B5RGJ4; by sequence model)
- Salmonella heidelberg (strain SL476): selA (B4T974; by sequence model)
- Salmonella newport (strain SL254): selA (B4SWN1; by sequence model)
- Salmonella paratyphi A (strain AKU_12601): selA (B5BHW8; by sequence model)
- Salmonella paratyphi A (strain ATCC 9150 / SARB42): selA (Q5PLQ2; by sequence model)
- Salmonella paratyphi B (strain ATCC BAA-1250 / SPB7): selA (A9MVI1; by sequence model)
- Salmonella paratyphi C (strain RKS4594): selA (C0Q1E4; by sequence model)
- Salmonella schwarzengrund (strain CVM19633): selA (B4TZT5; by sequence model)
- Salmonella typhi: selA (Q8Z2D8; by sequence model)
- Salmonella typhimurium (strain LT2 / SGSC1412 / ATCC 700720): selA (Q8ZL69; by sequence model)
- Serratia proteamaculans (strain 568): selA (A8G7W0; by sequence model)
- Shewanella oneidensis (strain ATCC 700550 / JCM 31522 / CIP 106686 / LMG 19005 / NCIMB 14063 / MR-1): selA (Q8EKI8; by sequence model)
- Shigella boydii serotype 18 (strain CDC 3083-94 / BS512): selA (B2U5A3; by sequence model)
- Shigella boydii serotype 4 (strain Sb227): selA (Q31V36; by sequence model)
- Shigella dysenteriae serotype 1 (strain Sd197): selA (Q328Y9; by sequence model)
- Shigella flexneri: selA (Q83J28; by sequence model)
- Shigella flexneri serotype 5b (strain 8401): selA (Q0SYB5; by sequence model)
- Shigella sonnei (strain Ss046): selA (Q3YVV3; by sequence model)
- Solidesulfovibrio magneticus (strain ATCC 700980 / DSM 13731 / RS-1) (Desulfovibrio magneticus): selA (C4XIH0; by sequence model)
- Stutzerimonas stutzeri (strain A1501) (Pseudomonas stutzeri): selA (A4VFW8; by sequence model)
- Sulfurimonas denitrificans (strain ATCC 33889 / DSM 1251) (Thiomicrospira denitrificans (strain ATCC 33889 / DSM 1251)): selA (Q30SC1; by sequence model)
- Wolinella succinogenes (strain ATCC 29543 / DSM 1740 / CCUG 13145 / JCM 31913 / LMG 7466 / NCTC 11488 / FDC 602W) (Vibrio succinogenes): selA (Q7M9L1; by sequence model)
- Yersinia enterocolitica serotype O:8 / biotype 1B (strain NCTC 13174 / 8081): selA (A1JT25; by sequence model)
- Yersinia pestis: selA (Q8Z9Y1; by sequence model)
- Yersinia pestis (strain Pestoides F): selA (A4TGQ3; by sequence model)
- Yersinia pestis bv. Antiqua (strain Angola): selA (A9R4E4; by sequence model)
- Yersinia pestis bv. Antiqua (strain Antiqua): selA (Q1C3H9; by sequence model)
- Yersinia pestis bv. Antiqua (strain Nepal516): selA (Q1CDA2; by sequence model)
- Yersinia pseudotuberculosis serotype I (strain IP32953): selA (Q663U3; by sequence model)
- Yersinia pseudotuberculosis serotype IB (strain PB1/+): selA (B2K7H8; by sequence model)
- Yersinia pseudotuberculosis serotype O:1b (strain IP 31758): selA (A7FP80; by sequence model)
- Yersinia pseudotuberculosis serotype O:3 (strain YPIII): selA (B1JH26; by sequence model)

Literature: PMID:2007585, PMID:1474891, PMID:23428847

Enzyme classification: EC 2.9.1.1, L-seryl-tRNA(Sec) selenium transferase
Gene Ontology function: GO:0004125 L-seryl-tRNA(Sec) selenium transferase activity
Cross-references: EcoCyc 2.9.1.1-RXN; MetaCyc 2.9.1.1-RXN; KEGG R08219
Rhea entry RHEA:22728.
